Organism: Metarhizium robertsii (strain ARSEF 23 / ATCC MYA-3075) (Metarhizium anisopliae (strain ARSEF 23))

Member: Non-reducing polyketide synthase subA, gene subA, UniProt E9F5E7, EC 2.3.1.-
  Function: Non-reducing polyketide synthase; part of the gene cluster that mediates the biosynthesis of the immunosuppressants subglutinols, meroterpenoids consisting of an alpha-pyrone (4-hydroxy-5,6-dimethyl-2-pyrone) moiety attached to a decalin core fused to a five-membered cyclic ether carrying a prenylside chain (PubMed:27189118). The first step of the pathway is the synthesis of the alpha-pyrone moiety by the polyketide synthase subA via condensation of one acetyl-CoA starter unit with 3 malonyl-CoA units and 2 methylations (PubMed:27189118). The alpha-pyrone is then combined with geranylgeranyl pyrophosphate (GGPP) formed by the GGPP synthase subD through the action of the prenyltransferase subC to yield a linear alpha-pyrone diterpenoid (PubMed:27189118). Subsequent steps in the subglutinol biosynthetic pathway involve the decalin core formation, which is thought to be initiated by the epoxidation of the C10-C11 olefin by the FAD-dependent oxidoreductase subE (Probable). The following cyclization cascade would be catalyzed by the terpene cyclase subB (Probable). Lastly, the FAD-dependent dehydrogenase subF probably catalyzes the five-membered cyclic ether formation to complete the formation of subglutinol A (Probable). Subsequent redox reactions appear to give rise to subglutinol C and D, however, it remains unclear which enzymes are responsible for these transformations (Probable). SubD may have secondary function in the conversion of the identified subglutinols to subglutinol analog 45, which seems to be the major product of the cluster (PubMed:34863012).
  Evidence for the pathway: experimental (PMID:27189118)
Member: Terpene cyclase subB, gene subB, UniProt E9F5E8, EC 4.2.3.-
  Location: Membrane; Multi-pass membrane protein
  Function: Terpene cyclase; part of the gene cluster that mediates the biosynthesis of the immunosuppressants subglutinols, meroterpenoids consisting of an alpha-pyrone (4-hydroxy-5,6-dimethyl-2-pyrone) moiety attached to a decalin core fused to a five-membered cyclic ether carrying a prenylside chain (PubMed:27189118). The first step of the pathway is the synthesis of the alpha-pyrone moiety by the polyketide synthase subA via condensation of one acetyl-CoA starter unit with 3 malonyl-CoA units and 2 methylations (PubMed:27189118). The alpha-pyrone is then combined with geranylgeranyl pyrophosphate (GGPP) formed by the GGPP synthase subD through the action of the prenyltransferase subC to yield a linear alpha-pyrone diterpenoid (PubMed:27189118). Subsequent steps in the subglutinol biosynthetic pathway involve the decalin core formation, which is thought to be initiated by the epoxidation of the C10-C11 olefin by the FAD-dependent oxidoreductase subE (Probable). The following cyclization cascade would be catalyzed by the terpene cyclase subB (Probable). Lastly, the FAD-dependent dehydrogenase subF probably catalyzes the five-membered cyclic ether formation to complete the formation of subglutinol A (Probable). Subsequent redox reactions appear to give rise to subglutinol C and D, however, it remains unclear which enzymes are responsible for these transformations (Probable). SubD may have secondary function in the conversion of the identified subglutinols to subglutinol analog 45, which seems to be the major product of the cluster (PubMed:34863012).
  Evidence for the pathway: experimental (PMID:27189118)
Member: Polyprenyl transferase subC, gene subC, UniProt A0A0B2XGM8, EC 2.5.1.-
  Cofactors: Mg(2+)
  Location: Membrane; Multi-pass membrane protein
  Function: Polyprenyl transferase; part of the gene cluster that mediates the biosynthesis of the immunosuppressants subglutinols, meroterpenoids consisting of an alpha-pyrone (4-hydroxy-5,6-dimethyl-2-pyrone) moiety attached to a decalin core fused to a five-membered cyclic ether carrying a prenylside chain (PubMed:27189118). The first step of the pathway is the synthesis of the alpha-pyrone moiety by the polyketide synthase subA via condensation of one acetyl-CoA starter unit with 3 malonyl-CoA units and 2 methylations (PubMed:27189118). The alpha-pyrone is then combined with geranylgeranyl pyrophosphate (GGPP) formed by the GGPP synthase subD through the action of the prenyltransferase subC to yield a linear alpha-pyrone diterpenoid (PubMed:27189118). Subsequent steps in the subglutinol biosynthetic pathway involve the decalin core formation, which is thought to be initiated by the epoxidation of the C10-C11 olefin by the FAD-dependent oxidoreductase subE (Probable). The following cyclization cascade would be catalyzed by the terpene cyclase subB (Probable). Lastly, the FAD-dependent dehydrogenase subF probably catalyzes the five-membered cyclic ether formation to complete the formation of subglutinol A (Probable). Subsequent redox reactions appear to give rise to subglutinol C and D, however, it remains unclear which enzymes are responsible for these transformations (Probable). SubD may have secondary function in the conversion of the identified subglutinols to subglutinol analog 45, which seems to be the major product of the cluster (PubMed:34863012).
  Evidence for the pathway: experimental (PMID:27189118)
Member: Geranylgeranyl pyrophosphate synthase subD, gene subD, UniProt E9F5E9, EC 2.5.1.-, 2.5.1.1, 2.5.1.29, 2.5.1.10
  isopentenyl diphosphate + dimethylallyl diphosphate = (2E)-geranyl diphosphate + diphosphate [RHEA:22408]
  isopentenyl diphosphate + (2E)-geranyl diphosphate = (2E,6E)-farnesyl diphosphate + diphosphate [RHEA:19361]
  isopentenyl diphosphate + (2E,6E)-farnesyl diphosphate = (2E,6E,10E)-geranylgeranyl diphosphate + diphosphate [RHEA:17653]
  Cofactors: Mg(2+)
  Function: Geranylgeranyl pyrophosphate synthase; part of the gene cluster that mediates the biosynthesis of the immunosuppressants subglutinols, meroterpenoids consisting of an alpha-pyrone (4-hydroxy-5,6-dimethyl-2-pyrone) moiety attached to a decalin core fused to a five-membered cyclic ether carrying a prenylside chain (PubMed:27189118). The first step of the pathway is the synthesis of the alpha-pyrone moiety by the polyketide synthase subA via condensation of one acetyl-CoA starter unit with 3 malonyl-CoA units and 2 methylations (PubMed:27189118). The alpha-pyrone is then combined with geranylgeranyl pyrophosphate (GGPP) formed by the GGPP synthase subD through the action of the prenyltransferase subC to yield a linear alpha-pyrone diterpenoid (PubMed:27189118). Subsequent steps in the subglutinol biosynthetic pathway involve the decalin core formation, which is thought to be initiated by the epoxidation of the C10-C11 olefin by the FAD-dependent oxidoreductase subE (Probable). The following cyclization cascade would be catalyzed by the terpene cyclase subB (Probable). Lastly, the FAD-dependent dehydrogenase subF probably catalyzes the five-membered cyclic ether formation to complete the formation of subglutinol A (Probable). Subsequent redox reactions appear to give rise to subglutinol C and D, however, it remains unclear which enzymes are responsible for these transformations (Probable). SubD may have secondary function in the conversion of the identified subglutinols to subglutinol analog 45, which seems to be the major product of the cluster (PubMed:34863012).
  Evidence for the pathway: experimental (PMID:27189118)
Member: FAD-dependent monooxygenase subE, gene subE, UniProt E9F5F0, EC 1.-.-.-
  Cofactors: FAD
  Function: FAD-dependent monooxygenase; part of the gene cluster that mediates the biosynthesis of the immunosuppressants subglutinols, meroterpenoids consisting of an alpha-pyrone (4-hydroxy-5,6-dimethyl-2-pyrone) moiety attached to a decalin core fused to a five-membered cyclic ether carrying a prenylside chain (PubMed:27189118). The first step of the pathway is the synthesis of the alpha-pyrone moiety by the polyketide synthase subA via condensation of one acetyl-CoA starter unit with 3 malonyl-CoA units and 2 methylations (PubMed:27189118). The alpha-pyrone is then combined with geranylgeranyl pyrophosphate (GGPP) formed by the GGPP synthase subD through the action of the prenyltransferase subC to yield a linear alpha-pyrone diterpenoid (PubMed:27189118). Subsequent steps in the subglutinol biosynthetic pathway involve the decalin core formation, which is thought to be initiated by the epoxidation of the C10-C11 olefin by the FAD-dependent oxidoreductase subE (Probable). The following cyclization cascade would be catalyzed by the terpene cyclase subB (Probable). Lastly, the FAD-dependent dehydrogenase subF probably catalyzes the five-membered cyclic ether formation to complete the formation of subglutinol A (Probable). Subsequent redox reactions appear to give rise to subglutinol C and D, however, it remains unclear which enzymes are responsible for these transformations (Probable). SubD may have secondary function in the conversion of the identified subglutinols to subglutinol analog 45, which seems to be the major product of the cluster (PubMed:34863012).
  Evidence for the pathway: experimental (PMID:27189118)
Member: FAD-linked oxidoreductase subF, gene subF, UniProt E9F5F1, EC 1.1.1.-
  Cofactors: FAD
  Function: FAD-linked oxidoreductase; part of the gene cluster that mediates the biosynthesis of the immunosuppressants subglutinols, meroterpenoids consisting of an alpha-pyrone (4-hydroxy-5,6-dimethyl-2-pyrone) moiety attached to a decalin core fused to a five-membered cyclic ether carrying a prenylside chain (PubMed:27189118). The first step of the pathway is the synthesis of the alpha-pyrone moiety by the polyketide synthase subA via condensation of one acetyl-CoA starter unit with 3 malonyl-CoA units and 2 methylations (PubMed:27189118). The alpha-pyrone is then combined with geranylgeranyl pyrophosphate (GGPP) formed by the GGPP synthase subD through the action of the prenyltransferase subC to yield a linear alpha-pyrone diterpenoid (PubMed:27189118). Subsequent steps in the subglutinol biosynthetic pathway involve the decalin core formation, which is thought to be initiated by the epoxidation of the C10-C11 olefin by the FAD-dependent oxidoreductase subE (Probable). The following cyclization cascade would be catalyzed by the terpene cyclase subB (Probable). Lastly, the FAD-dependent dehydrogenase subF probably catalyzes the five-membered cyclic ether formation to complete the formation of subglutinol A (Probable). Subsequent redox reactions appear to give rise to subglutinol C and D, however, it remains unclear which enzymes are responsible for these transformations (Probable). SubD may have secondary function in the conversion of the identified subglutinols to subglutinol analog 45, which seems to be the major product of the cluster (PubMed:34863012).
  Evidence for the pathway: experimental (PMID:27189118)

Pathway: terpenoid biosynthesis (secondary metabolite biosynthesis) in Metarhizium robertsii (strain ARSEF 23 / ATCC MYA-3075) (Metarhizium anisopliae (strain ARSEF 23)).
